acetate conversion to acetyl-CoA

Organism: Mus musculus
Source: MouseCyc (gene list; steps from MetaCyc)

Steps:
1. coenzyme A + acetate + ATP <=> acetyl-CoA + diphosphate + AMP (EC 6.2.1.1; ACETATE--COA-LIGASE-RXN)

Genes (3): Acss2, Acss1, Acss3

Identifier: PWY0-1313
Synonyms: acetic acid conversion to acetyl-CoA
Pathway class: Carboxylic Acid Degradation
Part of: superpathway of acetate utilization and formation
Expected taxonomic range: Opisthokonta; Archaea; Bacteria
References: PMID 11409546, 13522696, 8012582

Summary (from the reference record of this pathway):
This pathway is widely spread, and is found in archaea, bacteria and eukarya.

When halophilic archaebacteria grow on glucose they form acetate which is excreted into the medium. This conversion is catalyzed by the enzyme acetate-CoA ligase (ADP-forming) (see acetate formation from acetyl-CoA II). In stationary phase the cells consume the excreted acetate, in a pathway that involves its conversion back to acetyl-CoA. This reverse reaction is not catalyzed by acetate-CoA ligase (ADP-forming), but by acetyl-CoA synthetase (AMP-forming) [PMID 11409546].

In yeasts, respiratory dissimilation of pyruvate is initiated by its conversion into acetyl-CoA, which occurs either a direct reaction catalyzed by the mitochondrial pyruvate dehydrogenase complex, or via an indirect route, involving pyruvate decarboxylase, acetaldehyde dehydrogenase and acetyl-coenzyme A synthetase [PMID 13522696, 8012582].

Acetate plays multiple roles in the metabolism of Escherichia coli K-12. In the absence of other substrates acetate can serve as a total source of carbon and energy. The acs pathway (named after the acs gene, which encodes acetyl-CoA synthetase (AMP-forming) in this organism) is an inducible pathway that plays a major role in the aerobic utilization of acetate. Mutant strains blocked in the acs pathway grow poorly on acetate. Mutants blocked in both pathways are unable to grow on acetate. Because it is a high-affinity system, the acs pathway is the major scavenger of acetate when extracellular concentrations of it are low. It also enables Escherichia coli to utilize propanoate. Reviewed in Clark, D.P. and John E. Cronan. EcoSal module 3.4.4 [ECOSAL].
